Reaction: Butanoyl-CoA + Acetyldithio-CoA <-> Coenzyme A + 3-Oxohexanoyldithio-CoA (SABIO-RK)

Bos taurus: acetyl-CoA C-acyltransferase (EC 2.3.1.16), ACAA2 (Q3T0R7). Source: An acyl-coenzyme A chain length dependent assay for 3-oxoacyl-coenzyme A thiolases employing acetyldithio-coenzyme A (PMID 2048733).
  - Butanoyl-CoA + Acetyldithio-CoA => Coenzyme A + 3-Oxohexanoyldithio-CoA; tissue liver; concentration(Acetyldithio-CoA) 0.0002 M, Vmax 6.833e-07 mol s^-1 g^-1, concentration(Butanoyl-CoA) 4.1e-05 to 0.0016 M
Sus scrofa: acetyl-CoA C-acyltransferase (EC 2.3.1.16), LCTHIO (Q9TUF6). Source: An acyl-coenzyme A chain length dependent assay for 3-oxoacyl-coenzyme A thiolases employing acetyldithio-coenzyme A (PMID 2048733).
  - Acetyldithio-CoA + Butanoyl-CoA => 3-Oxohexanoyldithio-CoA + Coenzyme A; tissue heart; rate law Michaelis-Menten; pH 8.5, 25 °C; concentration(Acetyldithio-CoA) 0.0002 M, Vmax 0.0002167 ± 8.333e-06 mol s^-1 g^-1, concentration(Butanoyl-CoA) 4.1e-05 to 0.0016 M, Km(Butanoyl-CoA) 8e-05 ± 1.2e-05 M
  - Acetyldithio-CoA + Butanoyl-CoA => 3-Oxohexanoyldithio-CoA + Coenzyme A; tissue heart; rate law Michaelis-Menten; pH 8.5, 25 °C; Km(Butanoyl-CoA) 9.91e-05 ± 1.2e-05 M, concentration(Butanoyl-CoA) 4.1e-05 to 0.0016 M, concentration(Acetyldithio-CoA) 0.0002 M, Vmax 2.333e-06 ± 1.667e-07 mol s^-1 g^-1